Pathway figure: Basic Protein Modules Combining Abscisic Acid and Light Signaling in Arabidopsis
Paper: Basic Protein Modules Combining Abscisic Acid and Light Signaling in Arabidopsis. Victor P. Bulgakov, et al. Front Plant Sci. 2021;12:808960. PMC8762054, F6
Possible Homo sapiens genes, matched automatically to the figure's text: CCA1, ICE1

Caption: Regulation of CBF/DREB1 pathway by ABA and light signaling. The activated CBF-cold-responsive (COR) cold-signaling pathway increases cold tolerance. Transcription of CBF1/DREB1B, CBF2/DREB1C, and CBF3/DREB1A is regulated oppositely by ABA signaling via the cold-activated SnRK2.6-ICE1 pathway and light signaling via CCA1/LHY. CCA1 and LHY suppress the expression of DREB1s under unstressed conditions and are rapidly degraded in response to cold (), allowing activation of the CBF-COR cold signaling pathway. In turn, CBF proteins, accumulated in response to cold, interact with PIF3 and prevent PIF3 degradation with subsequent de-repression of COR genes. Abbreviations: ABFs, abscisic acid responsive elements-binding factors; PIF3, transcription factor PIF3; OST1/SnRK2.6, SNF1-related protein kinase 2.6; ICE1, inducer of CBP expression 1; CCA1, circadian clock associated 1; LHY, protein late elongated hypocotyl; CBFs/DREBs, dehydration-responsive element-binding proteins.
